ethofenprox
Anopheles gambiae, Comparative Toxicogenomics Database, MeSH C076840

Effects on cell and tissue processes:
- [Pesticides results in decreased response to pyrethroid] which results in decreased susceptibility to ethofenprox (PMID 28168834)
